Aprobarbital
KEGG compound C07826

## Properties
  Formula: C10H14N2O3
  Exact mass: 210.1004
  Mol weight: 210.23

## Comment
  Same as: D00698

## Cross-references
  CAS: 77-02-1
  PubChem: 10028
  ChEBI: 2791
  J-GLOBAL: J38.379A
